Protoporphyrin-IX biosynthesis in Francisella tularensis subsp. holarctica (strain OSU18)

Class: Porphyrin-containing compound metabolism

Sub-pathway: 5-aminolevulinate from L-glutamyl-tRNA(Glu)
Step 1 of 2: Glutamyl-tRNA reductase, gene hemA (FTH_1661), UniProt Q0BKE7, EC 1.2.1.70
  (S)-4-amino-5-oxopentanoate + tRNA(Glu) + NADP(+) = L-glutamyl-tRNA(Glu) + NADPH + H(+) [RHEA:12344]
  Evidence for the pathway: by sequence model
Step 2 of 2: Glutamate-1-semialdehyde 2,1-aminomutase, gene hemL (FTH_1255), UniProt Q0BLC7, EC 5.4.3.8
  (S)-4-amino-5-oxopentanoate = 5-aminolevulinate [RHEA:14265]
  Cofactors: pyridoxal 5'-phosphate
  Location: Cytoplasm
  Evidence for the pathway: by sequence model

Sub-pathway: coproporphyrinogen-III from 5-aminolevulinate
Step 2 of 4: Porphobilinogen deaminase, gene hemC (FTH_0132), UniProt Q0BP15, EC 2.5.1.61
  4 porphobilinogen + H2O = hydroxymethylbilane + 4 NH4(+) [RHEA:13185]
  Cofactors: dipyrromethane
  Function: Tetrapolymerization of the monopyrrole PBG into the hydroxymethylbilane pre-uroporphyrinogen in several discrete steps.
  Evidence for the pathway: by sequence model
Step 4 of 4: Uroporphyrinogen decarboxylase, gene hemE (FTH_1749), UniProt Q0BK67, EC 4.1.1.37
  uroporphyrinogen III + 4 H(+) = coproporphyrinogen III + 4 CO2 [RHEA:19865]
  Location: Cytoplasm
  Evidence for the pathway: by sequence model

Sub-pathway: protoporphyrinogen-IX from coproporphyrinogen-III (O2 route)
Step 1 of 1: Oxygen-dependent coproporphyrinogen-III oxidase, gene hemF (FTH_0997), UniProt Q0BLZ2, EC 1.3.3.3
  coproporphyrinogen III + O2 + 2 H(+) = protoporphyrinogen IX + 2 CO2 + 2 H2O [RHEA:18257]
  Cofactors: a divalent metal cation
  Location: Cytoplasm
  Function: Involved in the heme biosynthesis. Catalyzes the aerobic oxidative decarboxylation of propionate groups of rings A and B of coproporphyrinogen-III to yield the vinyl groups in protoporphyrinogen-IX.
  Evidence for the pathway: by sequence model
